Curated chemical-gene interactions, Comparative Toxicogenomics Database
Organism: Cervus elaphus

Effects on cell and tissue processes:
- [Industrial Waste affects glutathione metabolic process] which results in decreased abundance of the compound, in Spleen (PMID 23344983)
- [Industrial Waste affects glutathione metabolic process] which results in decreased abundance of the compound, in Liver (PMID 21550099)

Compound: Glutathione (MeSH D005978)
